Relations of Homo sapiens CD79B in NCI Pathway Interaction Database, through Pathway Commons
The pairs below are inferred automatically from reactions and complexes. Any citations are for those, not for the pair itself.

CD79B catalyses a step that follows the step catalysed by PIP5K1A [PMID 1319997, 1374290, 1376928, 1599430, 1705565, 2011584 and 24 more].